MNXR143354: Arachidonate 12-Lipoxygenase

Reaction: 2 leukotriene B4 = O2 + 2 (5S)-hydroxy-(6E,8Z,11Z,14Z)-eicosatetraenoate
Mass and charge balanced.
Compounds:
- leukotriene B4 (MNXM1368516; chebi:57461), C20H31O4, charge -1, SMILES CCCCC/C=C\C[C@@H](O)/C=C/C=C/C=C\[C@@H](O)CCCC(=O)[O-]
- O2 (MNXM735438; chebi:15379), O2, charge 0, SMILES O=O
- (5S)-hydroxy-(6E,8Z,11Z,14Z)-eicosatetraenoate (MNXM739655; chebi:90632), C20H31O3, charge -1, SMILES CCCCC/C=C\C/C=C\C/C=C\C=C\[C@@H](O)CCCC(=O)[O-]

The same reaction in each source database:
- BiGG RE3525C (Arachidonate 12-Lipoxygenase): 2 Leukotriene B4(1-) = O2 O2 + 2 5(S)-HETE
- BiGG RE3525M (Arachidonate 12-Lipoxygenase): 2 Leukotriene B4(1-) = O2 O2 + 2 5(S)-HETE
- BiGG RE3525N (RE3525): 2 Leukotriene B4(1-) = O2 O2 + 2 5(S)-HETE
- BiGG RE3525R (Arachidonate 12-Lipoxygenase): 2 Leukotriene B4(1-) = O2 O2 + 2 5(S)-HETE
- BiGG RE3525X (RE3525): 2 Leukotriene B4(1-) = O2 O2 + 2 5(S)-HETE
